MNXR205623: reaction in the MetaNetX namespace

Reaction: UDP + 5-(D-Galactosyloxy)-L-Lysine-Procollagen + H(+) = UDP-alpha-D-galactose + Procollagen 5-Hydroxy-L-Lysine
Mass and charge balanced.

The same reaction in each source database:
- VMH HMR_6984: UDP-D-galactose(2-) + Procollagen 5-Hydroxy-L-Lysine => h + UDP + 5-(D-Galactosyloxy)-L-Lysine-Procollagen
